Organism: Homo sapiens

Receptors in cell-cell communication lists:
1. ERBB4 (Receptor tyrosine-protein kinase erbB-4): listed by CellCall (via LIANA), CellChatDB (via LIANA), CellChatDB v2, CellPhoneDB (via LIANA), CellPhoneDB v5, CellTalkDB, ConnectomeDB2025, Guide to Pharmacology (via LIANA), ICELLNET v2, LRdb, NicheNet v1, NicheNet v2, OmniPath ligrecextra, Pavlicev 2017, Qiao 2014, Ramilowski 2015, Raredon 2019, connectomeDB2020, iTALK; NRG signalling; secreted signaling; KEGG: hsa04012; Signaling by Neuregulin; ligand-receptor; Growth factor: Neuregulin; plasma membrane; secreted ligand; literature supported; stimulation; Cell-cell adhesion; PMID 10537356, 10214951, 8062828, 7721889, 9565587, 10348342, 10995872, 22891299, 10970856, 9168115, 9275162, 25052836, 14967450, 22699492, 23331499
2. ERBB3 (Receptor tyrosine-protein kinase erbB-3): listed by CellChatDB (via LIANA), CellChatDB v2, CellPhoneDB v5, CellTalkDB, ConnectomeDB2025, Guide to Pharmacology (via LIANA), ICELLNET v2, LRdb, NicheNet v1, NicheNet v2, OmniPath ligrecextra, Pavlicev 2017, Qiao 2014, Ramilowski 2015, Raredon 2019, connectomeDB2020, iTALK; NRG signalling; secreted signaling; KEGG: hsa04012; Signaling by Neuregulin; ligand-receptor; Growth factor: Neuregulin; plasma membrane; secreted ligand; literature supported; stimulation; Cell-cell adhesion; PMID 10214951, 7514177, 7592681, 11555649, 9565587, 8702572, 10348342, 10995872, 22891299, 24036211, 10913256, 10970856, 9168115, 9275162, 17697999, 37398436, 16189514, 30523157, 33961781, 16843264, 26148232, 11389077, 34759323, 7477375, 23331499
3. ERBB2 (Receptor tyrosine-protein kinase erbB-2): listed by CellTalkDB, ConnectomeDB2025, HPMR (via LIANA), LRdb, NicheNet v1, NicheNet v2, OmniPath ligrecextra, Pavlicev 2017, Qiao 2014, Ramilowski 2015, Raredon 2019, connectomeDB2020, iTALK; plasma membrane; secreted ligand; literature supported; stimulation; Cell-cell adhesion; PMID 1350381, 7514177, 19293191, 14737100, 9275162, 23331499
4. GPC1 (Glypican-1): listed by CellTalkDB, LIANA consensus, LRdb, NicheNet v1, OmniPath ligrecextra, Ramilowski 2015, iTALK; putative; predicted; PMID 32196115
5. EGFR (Epidermal growth factor receptor): listed by CellTalkDB, Cellinker (via LIANA), LIANA consensus, NicheNet v1, NicheNet v2, Qiao 2014; predicted; PMID 32251632
6. ERBB2+ERBB3: listed by CellChatDB (via LIANA), CellChatDB v2, Cellinker (via LIANA), LIANA consensus, OmniPath ligrecextra; NRG signalling; secreted signaling; KEGG: hsa04012; PMID 11555649, 8702572, 9565587, 10214951, 7592681, 7514177
7. ERBB2+ERBB4: listed by CellChatDB (via LIANA), CellChatDB v2, Cellinker (via LIANA), LIANA consensus, OmniPath ligrecextra; NRG signalling; secreted signaling; KEGG: hsa04012; PMID 7721889, 8062828, 10537356, 1350381, 9565587, 10214951, 7514177
8. ADGRL1 (Adhesion G protein-coupled receptor L1): listed by CellPhoneDB (via LIANA), CellTalkDB, LIANA consensus, NicheNet v1; predicted; PMID 32103204
9. ITGAV+ITGB3: listed by CellChatDB (via LIANA), CellChatDB v2, Cellinker (via LIANA), LIANA consensus; NRG signalling; secreted signaling; PMID 20682778
10. LGR4 (Leucine-rich repeat-containing G protein-coupled receptor 4): listed by CellPhoneDB (via LIANA), CellTalkDB, LIANA consensus; PMID 32103204
11. LSR (Lipolysis-stimulated lipoprotein receptor): listed by CellPhoneDB (via LIANA), LIANA consensus, NicheNet v1; predicted
12. MS4A4A (Membrane-spanning 4-domains subfamily A member 4A): listed by CellPhoneDB (via LIANA), CellTalkDB, LIANA consensus; PMID 32103204
13. FCAMR (High affinity immunoglobulin alpha and immunoglobulin mu Fc receptor): listed by Cellinker (via LIANA), LIANA consensus
14. HLA-DPB1 (HLA class II histocompatibility antigen, DP beta 1 chain): listed by CellPhoneDB (via LIANA), LIANA consensus
15. ITGAV (Integrin alpha-V): listed by ConnectomeDB2025, NicheNet v2; PMID 20682778
16. ITGB3 (Integrin beta-3): listed by ConnectomeDB2025, NicheNet v2; PMID 20682778
17. NETO2 (Neuropilin and tolloid-like protein 2): listed by CellPhoneDB (via LIANA), LIANA consensus
18. SIGLEC7 (Sialic acid-binding Ig-like lectin 7): listed by Cellinker (via LIANA), LIANA consensus
19. DLG4 (MAGUK scaffold protein DLG4): listed by NicheNet v1; predicted
20. ERBB3+ERBB2: listed by ICELLNET v2; Growth factor: Neuregulin; PMID 10214951, 7514177
21. ERBB4+ERBB2: listed by ICELLNET v2; Growth factor: Neuregulin; PMID 10214951
22. EXTL3 (Exostosin-like 3): listed by NicheNet v1; predicted
23. ITGA6 (Integrin alpha-6): listed by ConnectomeDB2025; PMID 20682778
24. ITGA6+ITGB4: listed by CellChatDB v2; NRG signalling; secreted signaling; PMID 20682778
25. ITGB4 (Integrin beta-4): listed by ConnectomeDB2025; PMID 20682778
26. ITGB4+ITGA6: listed by CellPhoneDB v5; Signaling by Neuregulin; ligand-receptor

Ligand: NRG1
Protein name: Pro-neuregulin-1, membrane-bound isoform